PtxS regulon
Serratia proteamaculans 568, RegPrecise 3

Biological process: 2-ketogluconate utilization
Effector: 2-keto-D-gluconate
Regulator family: LacI
Regulator locus tag: Spro_0061
Regulog: PtxS - Enterobacteriales
Regulator type: Transcription factor
Regulation mode: repressor
Size: 4 genes in 1 operons
Method: comparative genomics reconstruction; positions are relative to the first gene's start codon

Regulated operons:
- kguE-kguK-kguT-kguD. Site: GTCTGGAACCGGTACCATTT at -70 (score 6.8). Genes: kguE (Spro_0060): Epimerase KguE; kguK (Spro_0059): 2-ketogluconate kinase (EC 2.7.1.13); kguT (Spro_0058): 2-ketogluconate transporter; kguD (Spro_0057): 2-ketogluconate 6-phosphate reductase (EC 1.1.1.43).
